BCL2L10 (Homo sapiens): relations recorded in Comparative Toxicogenomics Database
This database curates links between chemicals and genes. Its gene-to-gene pairs are inferred by rule, often only because both genes are linked to the same chemical, so the cited papers may not show a direct effect.

BCL2L10 is affected by 17beta-estradiol [PMID 23373633]; 3,3'-diindolylmethane [PMID 22514694]; 4,4'-sulfonyldiphenol [PMID 33312107]; CGP 52608 [PMID 28238834]; Delta(9)-tetrahydrocannabinol [PMID 29691375]; aflatoxin B1 [PMID 27153756]; aldehyde [PMID 25014914]; all-trans-retinoic acid [PMID 33167477]; aristolochic acid A [PMID 33212167]; butanal [PMID 26079696]; cisplatin [PMID 27392435]; ethyl methanesulfonate [PMID 23649840]; methyl methanesulfonate [PMID 23649840]; methylmercury chloride [PMID 28001369]; paraquat [PMID 18836921]; pentanal [PMID 26079696]; propanal [PMID 26079696]; rotenone [PMID 29955902]; silicon dioxide [PMID 25895662]; zoledronic acid [PMID 19036117].
BCL2L10 is in a complex with RORA.